ZNF526 (Homo sapiens): relations recorded in Comparative Toxicogenomics Database
Pathway Commons computed the links between genes from records about chemicals. Many just mean that two genes share a chemical or a treatment in the cited papers.

ZNF526 is affected by 2-palmitoylglycerol [PMID 37199045]; CGP 52608 [PMID 28238834]; benzo[a]pyrene [PMID 32717239]; diazinon [PMID 22964155]; dicrotophos [PMID 28302478]; doxorubicin [PMID 29803840]; formaldehyde [PMID 20655997]; ozone [PMID 35430440]; sunitinib [PMID 31533062]; temozolomide [PMID 31758290]; urethane [PMID 28818685]; valproic acid [PMID 29154799].
ZNF526 is in a complex with RORA.